MNXR119943: phospholipid-hydroperoxide glutathione peroxidase

Reaction: glutathione disulfide (MNXM1371191) + (17S)-hydroxy-(4Z,7Z,10Z,13Z,15E,19Z)-docosahexaenoate (MNXM33737) + H2O (WATER) = (17S)-hydroperoxy-(4Z,7Z,10Z,13Z,15E,19Z)-docosahexaenoate (MNXM33738) + 2 glutathione (MNXM490899)
Mass and charge balanced.
EC numbers: 1.11.1.12 (phospholipid-hydroperoxide glutathione peroxidase)

The same reaction in each source database:
- MetaCyc RXN-16206: (17S)-HpDHA + 2 glutathione => 17(S)-HDoHE + glutathione disulfide + H2O
- Rhea 76715: (17S)-hydroperoxy-(4Z,7Z,10Z,13Z,15E,19Z)-docosahexaenoate + 2 glutathione = (17S)-hydroxy-(4Z,7Z,10Z,13Z,15E,19Z)-docosahexaenoate + glutathione disulfide + H2O
